MNXR133734: reaction in the MetaNetX namespace

Reaction: 2 L-alanine = L-alanyl-L-alanine + H2O
Mass and charge balanced.
Compounds:
- L-alanine (MNXM1105732; chebi:57972), C3H7NO2, charge 0, SMILES C[C@H]([NH3+])C(=O)[O-]
- L-alanyl-L-alanine (MNXM1364009; chebi:195181), C6H12N2O3, charge 0, SMILES C[C@H]([NH3+])C(=O)N[C@@H](C)C(=O)[O-]
- H2O (WATER; mnx:WATER), H2O, charge 0, SMILES [H]O[H]
EC numbers: 3.4.13

The same reaction in each source database:
- SABIO-RK 8162: H2O + L-Alanyl-L-alanine = 2 L-Alanine
